KRTAP3-2
Organism: Homo sapiens
Identifier: Q9BYR7
Protein name: Keratin-associated protein 3-2

Regulation collected from pathway and interaction resources:
- Binding partners, no direction known: CREB5 [HuRI, IntAct; PMID 25416956, 32296183]; KRTAP10-5 [HuRI, IntAct; PMID 25416956, 32296183]; KRTAP4-12 [HPRD, SPIKE; PMID 16189514, 16713569]; LCE1B [HuRI, IntAct; PMID 25416956, 29892012, 31515488, 32296183]; LCE3C [HuRI, IntAct; PMID 25416956, 32296183]; LCE4A [HuRI, IntAct; PMID 25416956, 32296183]; NUFIP2 [HuRI, IntAct; PMID 25416956, 32296183]; OTX1 [HuRI, IntAct; PMID 25416956, 31515488, 32296183]; TRIP13 [HPRD, SPIKE; PMID 16189514]; YIPF3 [HuRI, IntAct; PMID 25416956, 31515488, 32296183]

Intercellular roles and location: intracellular